myricetin
Rattus norvegicus, Comparative Toxicogenomics Database, MeSH C040015

Myricetin binds to protein:
- Afp (PMID 23013281)

Myricetin results in decreased activity of protein:
- Akr1b15 (PMID 18845131)

Myricetin results in increased expression of protein:
- Ltf (PMID 24487097)

Myricetin results in decreased activity of protein modified form:
- Txnrd1 (PMID 16618767)

Interactions in context:
- myricetin inhibits the reaction [[Streptozocin co-treated with Cadmium] results in increased expression of ALB protein] (PMID 24923654, 25240712)
- myricetin inhibits the reaction [Ethanol results in decreased activity of CAT protein] (PMID 35156864)
- myricetin inhibits the reaction [Indomethacin results in decreased expression of CLDN1 mRNA] (PMID 33276066)
- myricetin inhibits the reaction [Indomethacin results in decreased expression of CLDN1 protein] (PMID 33276066)
- myricetin inhibits the reaction [[Streptozocin co-treated with Cadmium] results in increased expression of FN1 protein] (PMID 25240712)
- myricetin inhibits the reaction [[Streptozocin co-treated with Cadmium] results in decreased activity of G6PD protein] (PMID 24923654)
- myricetin inhibits the reaction [Ethanol results in increased activity of GPT protein] (PMID 35156864)
- myricetin inhibits the reaction [Ethanol results in decreased activity of GSR protein] (PMID 35156864)
- myricetin inhibits the reaction [[Streptozocin co-treated with Cadmium] results in increased activity of HMGCR protein] (PMID 25240712)
- myricetin inhibits the reaction [Ethanol results in increased expression of IL6 protein] (PMID 35156864)
- myricetin inhibits the reaction [[Streptozocin co-treated with Cadmium] results in decreased expression of INS1 protein] (PMID 24923654)
- myricetin inhibits the reaction [[Streptozocin co-treated with Cadmium] results in decreased expression of IRS1 protein] (PMID 24923654)
- myricetin inhibits the reaction [[Streptozocin co-treated with Cadmium] results in decreased expression of IRS2 protein] (PMID 24923654)
- myricetin inhibits the reaction [[Streptozocin co-treated with Cadmium] results in decreased activity of LCAT protein] (PMID 25240712)
- myricetin inhibits the reaction [[Streptozocin co-treated with Cadmium] results in decreased activity of LPL protein] (PMID 25240712)
- myricetin inhibits the reaction [Indomethacin results in decreased expression of OCLN mRNA] (PMID 33276066)
- myricetin inhibits the reaction [Indomethacin results in decreased expression of OCLN protein] (PMID 33276066)
- myricetin inhibits the reaction [[Streptozocin co-treated with Cadmium] results in increased expression of PPARA protein] (PMID 25240712)
- myricetin inhibits the reaction [[Streptozocin co-treated with Cadmium] results in decreased expression of SLC2A2 protein] (PMID 24923654)
- myricetin inhibits the reaction [Indomethacin results in increased phosphorylation of SRC protein] (PMID 33276066)
- myricetin inhibits the reaction [[Streptozocin co-treated with Cadmium] results in increased expression of SREBF1 protein] (PMID 25240712)
- myricetin inhibits the reaction [[Streptozocin co-treated with Cadmium] results in increased expression of SREBF2 protein] (PMID 25240712)
- myricetin inhibits the reaction [[Streptozocin co-treated with Cadmium] results in increased expression of TGFB1 protein] (PMID 25240712)
- myricetin inhibits the reaction [Indomethacin results in decreased expression of TJP1 mRNA] (PMID 33276066)
- myricetin inhibits the reaction [Indomethacin results in decreased expression of TJP1 protein] (PMID 33276066)
- myricetin inhibits the reaction [Ethanol results in increased expression of TNF protein] (PMID 35156864)
- Nitrogen inhibits the reaction [myricetin results in decreased activity of TXNRD1 protein modified form] (PMID 16618767)
- [Xanthine co-treated with XDH protein] promotes the reaction [myricetin results in decreased activity of TXNRD1 protein modified form] (PMID 16618767)
- myricetin inhibits the reaction [[Streptozocin co-treated with Cadmium] results in increased expression of VEGFA protein] (PMID 25240712)
- myricetin inhibits the reaction [Ethanol results in increased activity of XDH protein] (PMID 35156864)

Effects on cell and tissue processes:
- myricetin results in increased cell death, in Lung, Cell Line, Tumor (PMID 16618767)
- [myricetin results in increased cell death] which affects thioredoxin-disulfide reductase activity, in Lung, Cell Line, Tumor (PMID 16618767)
- myricetin inhibits the reaction [Indomethacin affects cellular calcium ion homeostasis], in Intestine, Small, Epithelial Cells, Cell Line, Intracellular Space (PMID 33276066)
- myricetin affects the reaction [Indomethacin results in decreased cellular metabolic process], in Intestine, Small, Epithelial Cells, Cell Line (PMID 33276066)
- myricetin inhibits the reaction [[Streptozocin co-treated with Cadmium] results in increased cholesterol biosynthetic process], in Urine (PMID 25240712)
- myricetin inhibits the reaction [[Streptozocin co-treated with Cadmium] results in increased cholesterol biosynthetic process], in Kidney (PMID 25240712)
- myricetin inhibits the reaction [[Streptozocin co-treated with Cadmium] results in increased cholesterol biosynthetic process], in Plasma (PMID 25240712)
- myricetin inhibits the reaction [[Streptozocin co-treated with Cadmium] results in increased cholesterol biosynthetic process], in Liver (PMID 25240712)
- myricetin inhibits the reaction [[Ethanol affects cholesterol metabolic process] which results in increased abundance of Cholesterol], in Serum (PMID 35156864)
- myricetin inhibits the reaction [[Ethanol affects glutathione metabolic process] which results in decreased abundance of Glutathione], in Liver (PMID 35156864)
- myricetin inhibits the reaction [Ethanol results in decreased glutathione peroxidase activity], in Liver (PMID 35156864)
- myricetin inhibits the reaction [Ethanol results in decreased glutathione transferase activity], in Liver (PMID 35156864)
- myricetin inhibits the reaction [Ethanol results in increased lactate dehydrogenase activity], in Serum (PMID 35156864)
- myricetin inhibits the reaction [Ethanol results in increased L-aspartate:2-oxoglutarate aminotransferase activity], in Serum (PMID 35156864)
- myricetin inhibits the reaction [Ethanol results in increased leukocyte migration involved in inflammatory response], in Liver (PMID 35156864)
- myricetin inhibits the reaction [[Ethanol results in increased lipid catabolic process] which results in increased abundance of Malondialdehyde], in Liver (PMID 35156864)
- myricetin inhibits the reaction [[Streptozocin co-treated with Cadmium] affects lipoprotein biosynthetic process], in Plasma (PMID 25240712)
- myricetin inhibits the reaction [Ethanol results in increased necrotic cell death], in Liver (PMID 35156864)
- myricetin results in increased negative regulation of mitotic cell cycle, in Lung, Cell Line, Tumor (PMID 16618767)
- myricetin inhibits the reaction [[Ethanol affects nitric oxide metabolic process] which results in increased abundance of Nitrites] (PMID 35156864)
- myricetin inhibits the reaction [[Streptozocin co-treated with Cadmium] results in increased phospholipid biosynthetic process], in Urine (PMID 25240712)
- myricetin inhibits the reaction [[Streptozocin co-treated with Cadmium] results in increased phospholipid biosynthetic process], in Kidney (PMID 25240712)
- myricetin inhibits the reaction [[Streptozocin co-treated with Cadmium] results in increased phospholipid biosynthetic process], in Plasma (PMID 25240712)
- myricetin inhibits the reaction [[Streptozocin co-treated with Cadmium] results in increased phospholipid biosynthetic process], in Liver (PMID 25240712)
- myricetin affects regulation of cellular response to drug, in Microsomes, Liver (PMID 38401715)
- [myricetin affects regulation of cellular response to drug] which results in decreased metabolism of Ticagrelor, in Microsomes, Liver (PMID 38401715)
- [[myricetin affects regulation of cellular response to drug] which results in decreased metabolism of Ticagrelor] which results in decreased abundance of AR C124910XX, in Microsomes, Liver (PMID 38401715)
- myricetin inhibits the reaction [Ethanol results in decreased superoxide dismutase activity], in Liver (PMID 35156864)
- myricetin inhibits the reaction [Indomethacin results in increased transepithelial transport], in Intestine, Small, Epithelial Cells, Cell Line (PMID 33276066)
- myricetin inhibits the reaction [[Streptozocin co-treated with Cadmium] results in increased triglyceride biosynthetic process], in Plasma (PMID 25240712)
- myricetin inhibits the reaction [[Streptozocin co-treated with Cadmium] results in increased triglyceride biosynthetic process], in Kidney (PMID 25240712)
- myricetin inhibits the reaction [[Streptozocin co-treated with Cadmium] results in increased triglyceride biosynthetic process], in Liver (PMID 25240712)
- myricetin inhibits the reaction [[Ethanol affects triglyceride metabolic process] which results in increased abundance of Triglycerides], in Serum (PMID 35156864)
- myricetin results in increased uterine epithelium development, in Uterus (PMID 24487097)
- myricetin results in increased uterine gland development, in Uterus (PMID 24487097)
